V3Fuc-nLc6Cer
KEGG glycan G00089
Also called: (Gal)3 (Glc)1 (GlcNAc)2 (LFuc)1 (Cer)1

Properties
* Mass: 1201.1 (Cer)
* Composition: (Gal)3 (Glc)1 (GlcNAc)2 (LFuc)1 (Cer)1

Reactions
* GDP-L-fucose + nLc6Cer <=> GDP + V3Fuc-nLc6Cer (R06038, EC 2.4.1.152, 2.4.1.65)
* GDP-L-fucose + V3Fuc-nLc6Cer <=> GDP + V3Fuc,III3Fuc-nLc6Cer (R06221, EC 2.4.1.152, 2.4.1.65)
* CMP-N-acetylneuraminate + V3Fuc-nLc6Cer <=> CMP + G00091 (R06232, EC 2.4.3.-)

Pathways
* Glycosphingolipid biosynthesis - lacto and neolacto series (map00601)

Classification
* Lipids > SP  Sphingolipids > SP05 Neutral glycosphingolipids > SP0505 Galbeta1-4GlcNAcbeta1-3Galbeta1-4Glc- (Neolacto series)
* Glycan epitopes [br08111.html]

Cross-references
* CCSD:  1304 1305 5390 16153 16416 16453 17365 20737 21487 21921 22620
* 23136 23932 25470 25823 25848 28513 29780 33618 35917 44584
* GlycomeDB: 2155
* JCGGDB: JCGG-STR012452
* LipidBank: GSG1269

References
* Macher BA et al. A novel carbohydrate, differentiation antigen on fucogangliosides of human myeloid cells recognized by monoclonal antibody VIM-2. J Biol Chem 263:10186-91 (1988) PMID:3164721
* Holmes EH et al. Synthesis of type 1 and 2 lacto series glycolipid antigens in human colonic adenocarcinoma and derived cell lines is due to activation of a normally unexpressed beta 1----3N-acetylglucosaminyltransferase. J Biol Chem 262:15649-58 (1987) PMID:2960671
* Umeda M et al. The occurrence of anti-3-fucosyllactosamine antibodies and their cross-reactive idiotopes in preimmune and immune mouse sera. J Immunol 137:3264-9 (1986) PMID:2430018
